Caption: Glucose is transported into cells where it is catabolized by glycolysis to yield pyruvate. Pyruvate is then either converted into lactate (which can be excreted from the cell) or transported into mitochondria and metabolized into acetyl-CoA, fueling the tricarboxylic acid (TCA) cycle. NADH and FADH2, produced through glycolysis and the TCA cycle, are used by the mitochondrial electron transport chain for generating an electrochemical proton gradient, which drives oxidative phosphorylation (OxPhos) for ATP production. Since mitochondrial acetyl-CoA cannot enter the cytosol, citrate made in the TCA cycle can enter the cytosol and be converted to acetyl-CoA. This is then a substrate for protein acetylation. Glucose can also enter the pentose phosphate pathway via glucose-6-phosphate. This ultimately produces nucleotides, which in addition to being nucleic acid precursors, also generate S-adenosyl-methionine (SAM-e), a substrate for protein methylation. Note that shunting glucose to form cytosolic acetyl-CoA and SAM-e comes at the expense of oxidative phosphorylation.
Paper: Gene Regulation and Cellular Metabolism: An Essential Partnership. Richard W. Carthew. Trends Genet. ;37(4):389-400. PMC7969386, F3
Pathway figure: An overview of glucose metabolism
